Organism: Ascobolus immersus

Sub-pathway: zymosterol from lanosterol
Step 2 of 6: Delta(14)-sterol reductase, gene ERG3, UniProt P78575, EC 1.3.1.70
  4,4-dimethyl-5alpha-cholesta-8,24-dien-3beta-ol + NADP(+) = 4,4-dimethyl-5alpha-cholesta-8,14,24-trien-3beta-ol + NADPH + H(+) [RHEA:18561]
  Location: Membrane; Multi-pass membrane protein

Pathway: zymosterol biosynthesis (steroid biosynthesis) in Ascobolus immersus.
